Category: Hypotrichosis simplex
Organism: Homo sapiens
Source: DisGeNet, disease

Members (6):
- APCDD1, DSG4, LIPH, LPAR6, RPL21, SNRPE